Reaction: 1,2-di-(9Z-octadecenoyl)-sn-glycero-3-phosphocholine (MNXM1364449) = 1-(9Z)-octadecenoyl-2-(9Z,12Z)-octadecadienoyl-sn-glycero-3-phosphocholine (MNXM7973)
Not balanced or not checked.
Compounds:
- 1,2-di-(9Z-octadecenoyl)-sn-glycero-3-phosphocholine (MNXM1364449; chebi:74669), C44H84NO8P, charge 0, SMILES CCCCCCCC/C=C\CCCCCCCC(=O)OC[C@H](COP(=O)([O-])OCC[N+](C)(C)C)OC(=O)CCCCCCC/C=C\CCCCCCCC
- 1-(9Z)-octadecenoyl-2-(9Z,12Z)-octadecadienoyl-sn-glycero-3-phosphocholine (MNXM7973; chebi:74670), C44H82NO8P, charge 0, SMILES CCCCC/C=C\C/C=C\CCCCCCCC(=O)O[C@H](COC(=O)CCCCCCC/C=C\CCCCCCCC)COP(=O)([O-])OCC[N+](C)(C)C

The same reaction in each source database:
- ModelSEED: 1,2-(9Z-octadecenoyl)-sn-glycero-3-phosphocholine = 2 H+ + 1-(9Z-octadecenoyl)-2-(9Z,12Z-octadecadienoyl)-sn-glycero-3-phosphocholine

Names: RXN-8327.c; RXN-8327.r
EC numbers: 1.14.99.-
Source identifiers: ModelSEED rxn22847, ModelSEED rxn24816
MetaNetX MNXR176390
